Organism: Homo sapiens

Complexes listed under this subunit:
- [this subunit], Q96HX7 [PDB; PDB:5njx]
- [this subunit] x2 [PDB; PDB:9gqi, PDB:9gpw, PDB:9gps, PDB:4w9o, PDB:3o5d, PDB:9gpz, PDB:9gq8, PDB:9gpv]

Subunit: FKBP5